# (S)-methylmalonyl-CoA carboxy-lyase (propanoyl-CoA-forming)
KEGG reaction R00923

## Equation
(S)-Methylmalonyl-CoA <=> Propanoyl-CoA + CO2

## Compounds
  CO2 (C00011, CO2)
  Propanoyl-CoA (C00100, C24H40N7O17P3S)
  (S)-Methylmalonyl-CoA (C00683, C25H40N7O19P3S)

## Substrate-product pairs
  Propanoyl-CoA / (S)-Methylmalonyl-CoA (RC00097)

## Pathways
  Propanoate metabolism (map00640)
  Metabolic pathways (map01100)

## Enzymes
  (EC 4.1.1.-)

## Orthologs
  methylmalonyl-CoA decarboxylase (scpB, mmcD, K11264): E. coli scpB
  ethylmalonyl-CoA/methylmalonyl-CoA decarboxylase (ECHDC1, K18426): human ECHDC1

## Cross-references
  RHEA: 21399 61343
